mir21-1 (ZFIN:ZDB-MIRNAG-050103-8)
GO-CAM causal activity model. Organism: Danio rerio.

Annotated activities:
- dre-mir-21-1 has no recorded molecular function [no data found: GO_REF:0000015]
- dre-mir-21-1 acts causally upstream of or within miRNA-mediated post-transcriptional gene silencing [author statement without traceable support: PMID 11679670]
- dre-mir-21-1 acts causally upstream of or within response to vitamin D [direct assay: PMID 24650217]
Other statements:
- dre-mir-21-1 has no recorded location [no data found: GO_REF:0000015]